RHEA:57252: N(2)-(1-hydroxy-2-oxoethyl)-GTP + H2O = glycolate + GTP + H(+)

Left side:
- N(2)-(1-hydroxy-2-oxoethyl)-GTP [N2-(1-hydroxy-2-oxoethyl)-GTP(4−)]: CHEBI:141571; formula C12H14N5O16P3, charge -4; SMILES O=CC(O)Nc1nc2c(ncn2[C@@H]2O[C@H](COP(=O)([O-])OP(=O)([O-])OP(=O)([O-])[O-])[C@@H](O)[C@H]2O)c(=O)[nH]1
- H2O [water]: CHEBI:15377; formula H2O, charge 0; SMILES O
Right side:
- glycolate: CHEBI:29805; formula C2H3O3, charge -1; SMILES O=C([O-])CO
- GTP [GTP(4−)]: CHEBI:37565; formula C10H12N5O14P3, charge -4; SMILES Nc1nc2c(ncn2[C@@H]2O[C@H](COP(=O)([O-])OP(=O)([O-])OP(=O)([O-])[O-])[C@@H](O)[C@H]2O)c(=O)[nH]1
- H(+) [hydron]: CHEBI:15378; formula H, charge 1; SMILES [H+]
Reaction SMILES (left to right): [H]C(=O)C(O)N/C1=N/C2=C(N=CN2[C@@H]2O[C@H](COP(=O)([O-])OP(=O)([O-])OP(=O)([O-])[O-])[C@@H](O)[C@H]2O)C(=O)N1.[H]O[H]>>O=C([O-])CO.NC1=NC2=C(N=CN2[C@@H]2O[C@H](COP(=O)([O-])OP(=O)([O-])OP(=O)([O-])[O-])[C@@H](O)[C@H]2O)C(=O)N1.[H+]
Status: approved, chemically balanced.

Enzymes curated in Swiss-Prot (52 proteins, 50 organisms):
- Homo sapiens (Human): PARK7, Parkinson disease protein 7 (Q99497; experimental; PMID:28596309)
- Bos taurus (Bovine): PARK7, Parkinson disease protein 7 homolog (Q5E946; by similarity)
- Chlorocebus aethiops (Green monkey) (Cercopithecus aethiops): PARK7, Parkinson disease protein 7 homolog (Q95LI9; by similarity)
- Danio rerio (Zebrafish) (Brachydanio rerio): park7, Parkinson disease protein 7 homolog (Q5XJ36; by similarity)
- Escherichia coli (strain 55989 / EAEC): hchA, Protein/nucleic acid deglycase HchA (B7L8Y4; by sequence model)
- Escherichia coli (strain ATCC 8739 / DSM 1576 / NBRC 3972 / NCIMB 8545 / WDCM 00012 / Crooks): hchA, Protein/nucleic acid deglycase HchA (B1IZU5; by sequence model)
- Escherichia coli (strain K12 / DH10B): hchA, Protein/nucleic acid deglycase HchA (B1X6B7; by sequence model)
- Escherichia coli (strain K12 / MC4100 / BW2952): hchA, Protein/nucleic acid deglycase HchA (C4ZQN7; by sequence model)
- Escherichia coli (strain K12): hchA, Protein/nucleic acid deglycase 1 (P31658; curator inference; PMID:28596309); yhbO, Protein/nucleic acid deglycase 2 (P45470; curator inference; PMID:28596309); yajL, Protein/nucleic acid deglycase 3 (Q46948; curator inference; PMID:28596309)
- Escherichia coli (strain SE11): hchA, Protein/nucleic acid deglycase HchA (B6I112; by sequence model)
- Escherichia coli (strain SMS-3-5 / SECEC): hchA, Protein/nucleic acid deglycase HchA (B1LQP2; by sequence model)
- Escherichia coli (strain UTI89 / UPEC): hchA, Protein/nucleic acid deglycase HchA (Q1RAH5; by sequence model)
- Escherichia coli O139:H28 (strain E24377A / ETEC): hchA, Protein/nucleic acid deglycase HchA (A7ZN88; by sequence model)
- Escherichia coli O157:H7: hchA, Protein/nucleic acid deglycase HchA (Q8XB78; by sequence model)
- Escherichia coli O157:H7 (strain EC4115 / EHEC): hchA, Protein/nucleic acid deglycase HchA (B5YSJ3; by sequence model)
- Escherichia coli O17:K52:H18 (strain UMN026 / ExPEC): hchA, Protein/nucleic acid deglycase HchA (B7NBV8; by sequence model)
- Escherichia coli O1:K1 / APEC: hchA, Protein/nucleic acid deglycase HchA (A1ACB2; by sequence model)
- Escherichia coli O45:K1 (strain S88 / ExPEC): hchA, Protein/nucleic acid deglycase HchA (B7MCM0; by sequence model)
- Escherichia coli O6:H1 (strain CFT073 / ATCC 700928 / UPEC): hchA, Protein/nucleic acid deglycase HchA (P59331; by sequence model)
- Escherichia coli O6:K15:H31 (strain 536 / UPEC): hchA, Protein/nucleic acid deglycase HchA (Q0TGM8; by sequence model)
- Escherichia coli O7:K1 (strain IAI39 / ExPEC): hchA, Protein/nucleic acid deglycase HchA (B7NRB5; by sequence model)
- Escherichia coli O8 (strain IAI1): hchA, Protein/nucleic acid deglycase HchA (B7M3A5; by sequence model)
- Escherichia coli O81 (strain ED1a): hchA, Protein/nucleic acid deglycase HchA (B7MWF3; by sequence model)
- Escherichia coli O9:H4 (strain HS): hchA, Protein/nucleic acid deglycase HchA (A8A1G6; by sequence model)
- Gallus gallus (Chicken): PARK7, Protein/nucleic acid deglycase DJ-1 (Q8UW59; by similarity)
- Mesocricetus auratus (Golden hamster): PARK7, Parkinson disease protein 7 homolog (Q7TQ35; by similarity)
- Mus musculus (Mouse): Park7, Parkinson disease protein 7 homolog (Q99LX0; by similarity)
- Pseudomonas aeruginosa (strain ATCC 15692 / DSM 22644 / CIP 104116 / JCM 14847 / LMG 12228 / 1C / PRS 101 / PAO1): hchA, Protein/nucleic acid deglycase HchA (Q9I4K0; by sequence model)
- Pseudomonas aeruginosa (strain LESB58): hchA, Protein/nucleic acid deglycase HchA (B7UX51; by sequence model)
- Pseudomonas aeruginosa (strain UCBPP-PA14): hchA, Protein/nucleic acid deglycase HchA (Q02IV5; by sequence model)
- Rattus norvegicus (Rat): Park7, Parkinson disease protein 7 homolog (O88767; by similarity)
- Salmonella typhimurium (strain LT2 / SGSC1412 / ATCC 700720): yajL, Protein/nucleic acid deglycase YajL (P55880; by similarity)
- Shigella boydii serotype 18 (strain CDC 3083-94 / BS512): hchA, Protein/nucleic acid deglycase HchA (B2TWL8; by sequence model)
- Shigella flexneri: hchA, Protein/nucleic acid deglycase HchA (P59332; by sequence model)
- Shigella flexneri serotype 5b (strain 8401): hchA, Protein/nucleic acid deglycase HchA (Q0T3G3; by sequence model)
- Shigella sonnei (strain Ss046): hchA, Protein/nucleic acid deglycase HchA (Q3Z0M5; by sequence model)
- Staphylococcus aureus (strain COL): hchA, Protein/nucleic acid deglycase HchA (Q5HIC4; by sequence model)
- Staphylococcus aureus (strain JH1): hchA, Protein/nucleic acid deglycase HchA (A6TZ28; by sequence model)
- Staphylococcus aureus (strain JH9): hchA, Protein/nucleic acid deglycase HchA (A5IQA5; by sequence model)
- Staphylococcus aureus (strain MRSA252): hchA, Protein/nucleic acid deglycase HchA (Q6GJB7; by sequence model)
- Staphylococcus aureus (strain MSSA476): hchA, Protein/nucleic acid deglycase HchA (Q6GBT6; by sequence model)
- Staphylococcus aureus (strain MW2): hchA, Protein/nucleic acid deglycase HchA (Q8NXY2; by sequence model)
- Staphylococcus aureus (strain Mu3 / ATCC 700698): hchA, Protein/nucleic acid deglycase HchA (A7WYY0; by sequence model)
- Staphylococcus aureus (strain Mu50 / ATCC 700699): hchA, Protein/nucleic acid deglycase HchA (P64312; by sequence model)
- Staphylococcus aureus (strain N315): hchA, Protein/nucleic acid deglycase HchA (P64313; by sequence model)
- Staphylococcus aureus (strain NCTC 8325 / PS 47): hchA, Protein/nucleic acid deglycase HchA (Q2G0M7; by sequence model)
- Staphylococcus aureus (strain Newman): hchA, Protein/nucleic acid deglycase HchA (A6QEK3; by sequence model)
- Staphylococcus aureus (strain USA300 / TCH1516): hchA, Protein/nucleic acid deglycase HchA (A8YZP8; by sequence model)
- Staphylococcus aureus (strain USA300): hchA, Protein/nucleic acid deglycase HchA (Q2FJ89; by sequence model)
- Staphylococcus aureus (strain bovine RF122 / ET3-1): hchA, Protein/nucleic acid deglycase HchA (Q2YSB0; by sequence model)

Literature: PMID:23334546, PMID:28596309
